Reproductive Impacts of African Animal Trypanosomiasis in West African Dwarf Goats—Mechanistic Insights into Trypanotolerance Survival–Fertility Trade-Off: A Systematic Review
Reproductive Impacts of African Animal Trypanosomiasis in West African Dwarf Goats—Mechanistic Insights into Trypanotolerance Survival–Fertility Trade-Off: A Systematic Review. Ugochinyere J. Njoga, et al. Vet Sci. 2026 Jun;13(6). PMC13308315, F4

Mechanistic Pathway of Trypanosome-Induced Reproductive Endocrine Disruption in WAD Goats

Automatic matches of the figure's words to Homo sapiens gene names (unchecked): TNF, CYP11A1, STAR, FSHR, LHCGR
